# clsA-yciU

Organism: Escherichia coli K-12 MG1655
Source: RegulonDB 14.5
Location: 1306821-1308645, reverse strand
Promoter sequences: the transcription start is the capital letter

Genes in order:
1. clsA (b1249): cardiolipin synthase A
2. yciU (b1248): DUF440 domain-containing protein YciU

Transcription units:
- clsA, yciU, from promoter clsAp, start -28 from clsA, sequence gaccagtgcttttcccgcgtttttatttgccagatgaatccatatgcgtaaactcataacAatgcgctttcaaaaggattt. Weak evidence.
